Reaction: cyanophycin primer-L-aspartate (MNXM10505) + H(+) (MNXM1) + ADP (MNXM40333) + phosphate (MNXM9) = L-aspartate (MNXM1364497) + ATP (MNXM3) + cyanophycin primer (MNXM8234)
Mass and charge balanced.
Compounds:
- cyanophycin primer-L-aspartate (MNXM10505; metacycM:CPD-14417), C34H57N16O16, charge -1, SMILES NC(=[NH2+])NCCC[C@H](NC(=O)C[C@H](NC(=O)[C@H](CC(=O)N[C@@H](CCCNC(N)=[NH2+])C(=O)[O-])NC(=O)[C@@H]([NH3+])CC(=O)N[C@@H](CCCNC(N)=[NH2+])C(=O)[O-])C(=O)N[C@@H](CC(=O)[O-])C(=O)[O-])C(=O)[O-]
- H(+) (MNXM1; mnx:PROTON), H, charge 1, SMILES [H+]
- ADP (MNXM40333; chebi:456216), C10H12N5O10P2, charge -3, SMILES NC1=NC=NC2=C1N=CN2[C@@H]1O[C@H](COP(=O)([O-])OP(=O)([O-])[O-])[C@@H](O)[C@H]1O
- phosphate (MNXM9; chebi:43474), HO4P, charge -2, SMILES [H]OP(=O)([O-])[O-]
- L-aspartate (MNXM1364497; chebi:29991), C4H6NO4, charge -1, SMILES [NH3+][C@@H](CC(=O)[O-])C(=O)[O-]
- ATP (MNXM3; chebi:30616), C10H12N5O13P3, charge -4, SMILES NC1=NC=NC2=C1N=CN2[C@@H]1O[C@H](COP(=O)([O-])OP(=O)([O-])OP(=O)([O-])[O-])[C@@H](O)[C@H]1O
- cyanophycin primer (MNXM8234; metacycM:CPD-14416), C30H53N15O13, charge 0, SMILES NC(=[NH2+])NCCC[C@H](NC(=O)C[C@H](NC(=O)[C@H](CC(=O)N[C@@H](CCCNC(N)=[NH2+])C(=O)[O-])NC(=O)[C@@H]([NH3+])CC(=O)N[C@@H](CCCNC(N)=[NH2+])C(=O)[O-])C(=O)[O-])C(=O)[O-]

The same reaction in each source database:
- MetaCyc: cyanophycin primer + L-aspartate + ATP => cyanophycin primer-L-aspartate + ADP + phosphate + H+
- ModelSEED: ATP + L-Aspartate + [L-4-(L-arginin-2-N-yl)aspartate]3 = ADP + Phosphate + H+ + cyanophycin primer-L-aspartate

Names: cyanophycin synthase (L-aspartate-adding)
EC numbers: 6.3.2.29 (cyanophycin synthase (L-aspartate-adding))
Source identifiers: MetaCyc RXN-13439, ModelSEED rxn46365
MetaNetX MNXR118081
